Feruloyl-CoA
KEGG compound C00406
Also called: trans-Feruloyl-CoA; 4-Hydroxy-3-methoxycinnamoyl-CoA; (E)-3-(4-Hydroxy-3-methoxyphenyl)propenoyl-CoA

Properties
  Formula: C31H44N7O19P3S
  Exact mass: 943.1626
  Mol weight: 943.70

Reactions
  S-Adenosyl-L-methionine + Caffeoyl-CoA <=> S-Adenosyl-L-homocysteine + Feruloyl-CoA (R01942, EC 2.1.1.104)
  Coniferyl aldehyde + CoA + NADP+ <=> Feruloyl-CoA + NADPH + H+ (R02193, EC 1.2.1.44)
  ATP + Ferulate + CoA <=> AMP + Diphosphate + Feruloyl-CoA (R02194, EC 6.2.1.12)
  Feruloyl-CoA + Quinate <=> CoA + 5-O-Feruloylquinic acid (R02195, EC 2.3.1.99)
  Feruloyl-CoA + Tyramine <=> CoA + N-Feruloyltyramine (R02385, EC 2.3.1.110)
  Feruloyl-CoA + D-Galactarate <=> CoA + O-Feruloylgalactarate (R03727, EC 2.3.1.130)
  Ferulate + CoA + ATP <=> Feruloyl-CoA + Products of ATP breakdown (R05744, EC 6.2.1.34)
  Feruloyl-CoA + H2O <=> 4-Hydroxy-3-methoxyphenyl-beta-hydroxypropanoyl-CoA (R05772, EC 4.1.2.61)
  Feruloyl-CoA <=> 5-Hydroxyferuloyl-CoA (R06584)
  Feruloyl-CoA + 3 Malonyl-CoA <=> Homoeriodictyol chalcone + 4 CoA + 3 CO2 (R07989, EC 2.3.1.74)
  Feruloyl-CoA + Malonyl-CoA + Hexanoyl-CoA + H2O <=> 1-Dehydro-[6]-gingerdione + 3 CoA + 2 CO2 (R08797)
  Feruloyl-CoA + Malonyl-CoA <=> Feruloyl-diketide-CoA + CoA + CO2 (R08806, EC 2.3.1.218)
  p-Coumaroyl-diketide-CoA + Feruloyl-CoA + H2O <=> Demethoxycurcumin + 2 CoA + CO2 (R08808, EC 2.3.1.217)
  Feruloyl-diketide-CoA + Feruloyl-CoA + H2O <=> Curcumin + 2 CoA + CO2 (R08810, EC 2.3.1.217)
  Feruloyl-CoA + 16-Hydroxypalmitate <=> CoA + 16-Feruloyloxypalmitate (R09106, EC 2.3.1.188)
  Feruloyl-CoA + Agmatine <=> CoA + Feruloylagmatine (R09255, EC 2.3.1.64)
  Feruloyl-CoA + Putrescine <=> CoA + Feruloylputrescine (R09257, EC 2.3.1.-)
  Feruloyl-CoA + 2-Oxoglutarate + Oxygen <=> 6-Hydroxyferuloyl-CoA + Succinate + CO2 (R11549, EC 1.14.11.61)
  Dihydroferuloyl-CoA + NADP+ <=> Feruloyl-CoA + NADPH + H+ (R12113, EC 1.3.1.117)
  Feruloyl-CoA + H2O <=> 4-Hydroxy-3-methoxy-benzaldehyde + Acetyl-CoA (R12566, EC 4.1.2.61)

Pathways
  Cutin, suberine and wax biosynthesis (map00073)
  Arginine and proline metabolism (map00330)
  Aminobenzoate degradation (map00627)
  Phenylpropanoid biosynthesis (map00940)
  Flavonoid biosynthesis (map00941)
  Stilbenoid, diarylheptanoid and gingerol biosynthesis (map00945)
  Biosynthesis of various alkaloids (map00996)
  Biosynthesis of various plant secondary metabolites (map00999)
  Biosynthesis of phenylpropanoids (map01061)
  Metabolic pathways (map01100)
  Biosynthesis of secondary metabolites (map01110)
  Microbial metabolism in diverse environments (map01120)

Modules
  Monolignol biosynthesis, phenylalanine/tyrosine => monolignol (M00039)

Classification
  Lipids > FA  Fatty acyls > FA07 Fatty esters > FA0705 Fatty acyl CoAs
  Phytochemical compounds > Phenylpropanoids > Monolignols > Coniferyl alcohol derivatives

Cross-references
  PubChem: 3696
  ChEBI: 15511
  LIPIDMAPS: LMFA07050392
  KNApSAcK: C00007264
  J-GLOBAL: J641.607A
